Complex: Membrane-associated multicomponent signaling complex, anti-CD40 stimulated (Cd40, Ikbkg, Map3k1, Traf2, Ube2n)
Species: Mus musculus
Database: CORUM
Description: The complex isolated with either CD40, IKK-gamma, or MEKK1-specific antibodies was present in the membrane-containing fraction at 10 min after stimulation but was barely detected after 30 min.
Functions: MAPK cascade; B cell mediated immunity; B cell differentiation; plasma membrane
Cell line: Splenic B cells
Purification: anti bait coimmunoprecipitation
Reference: PMID 18635759

Subunits (5):
- Cd40 (CD40 antigen): Tumor necrosis factor receptor superfamily member 5
- Ikbkg (inhibitor of kappaB kinase gamma): NF-kappa-B essential modulator
- Map3k1 (mitogen-activated protein kinase kinase kinase 1): Mitogen-activated protein kinase kinase kinase 1
- Traf2 (TNF receptor-associated factor 2): TNF receptor-associated factor 2
- Ube2n (ubiquitin-conjugating enzyme E2N): Ubiquitin-conjugating enzyme E2 N
